Leucine, isoleucine and valine metabolism
Organism: Homo sapiens. WikiPathways WP4686.
Classified as: 3-hydroxy-3-methylglutaryl-CoA lyase deficiency pathway; isoleucine metabolic pathway; methylmalonic acidemia pathway; isovaleric acidemia pathway; methylmalonic acidemia; 3-Methylcrotonyl-CoA carboxylase deficiency; propionic acidemia pathway; propionic acidemia; valine metabolic pathway; methylmalonate semialdehyde dehydrogenase deficiency pathway; leucine metabolic pathway; isobutyryl-CoA dehydrogenase deficiency pathway; isovaleric acidemia; malonic aciduria pathway; 3-methylglutaconic aciduria type 4; inherited metabolic disorder; maple syrup urine disease pathway; maple syrup urine disease

This pathway shows disorders related to leucine, isoleusine and valine metabolism. These three substrates are part of a group of chemicals called Branched-chain amino acids (BCAAs), which are essential nutrients and can be found in meat, dairy, and legumes. BCAAs stimulate the building of protein in muscle and possibly reduce muscle breakdown. Disorders resulting from an enzyme defect are highlighted in pink. 
This pathway was inspired by Chapter 7 of the book of Blau (ISBN 3642403360 (978-3642403361)).

Interactions:
- L-Leucine -> Leucine
- L-Leucine => 2-Oxoisocaproate + BCAA aminotransferase deficency (catalysed by (BCAT1, Aminotransferase, BCAT2))
- 2-Oxoisocaproate -> (2-Oxoisocaproate, 2-Hydroxyisocaproate)
- 2-Oxoisocaproate => Isovaleryl-CoA (catalysed by BCKDH (E1 (alpha) (BCKDHA) {TPP}, E2 (aka DBT), E3 (aka DLD), E1 (beta) (BCKDHB) {TPP}); linked disease: Maple syrup urine disease; Maple syrup urine disease 1a; Maple syrup urine disease 1b; Maple syrup urine disease II; Rhea 25178)
- Isovaleryl-CoA -> (3-Hydroxyisovalerate, Isovalerylglycine, Isovaleryglucuronide, Isovaleric acid, 4-Hydroxyisovaleric acid, Isovalerylcarnitine)
- Isovaleryl-CoA => 3-Methylcrotonyl-CoA (catalysed by IVD; linked disease: Isovaleric acidemia; Rhea 31064; Annotated with RHEA:31064 (uses FAD) iso RHEA:12277 (which uses flavoproteins, unlikely being used in this reaction). Rhea links out to correct Uniprot ID, however Uniprot only provides later Rhea-ID.)
- 3-Methylcrotonyl-CoA -> (3-Hydroxyisovalerate, 3-Methylcrotonylglycine, C5-Hydroxyacylcarnitine)
- 3-Methylcrotonyl-CoA => 3-Methyl-glutaconyl-CoA (catalysed by Biotin:MCC alpha (MCCC1):MCC alpha (MCCC2) complex; linked disease: Methylcrotonyl glycinuria; Rhea 13590)
- 3-Methyl-glutaconyl-CoA => (3-Methylglutarylcarnitine, 3-Hydroxyisovalerate, C5-Hydroxyacylcarnitine, 3-Methylglutarate, 3-Methylglutaconate)
- 3-Methyl-glutaconyl-CoA => 3-Hydroxy-3-methylglutaryl-CoA (catalysed by Hydratase (AUH); linked disease: Methylglutaconic aciduria type IV; Rhea 21538)
- 3-Hydroxy-3-methylglutaryl-CoA -> (3-Methylglutaconate, 3-Hydroxyisovalerate, 3-Methylglutarate, C5-Hydroxyacylcarnitine, 3-Hydroxy-3-methylglutarate, 3-Methylcrotonylglycine, 3-Hydroxyhexanoyl-carnitine)
- 3-Hydroxy-3-methylglutaryl-CoA => Acetoacetate + Acetyl-CoA (catalysed by HMG-CoA lyase (HMGCLL1); linked disease: 3-Hydroxy-3- methylglutaric aciduria; Rhea 24405)
- Acetoacetate -> (3-Hydroxybutyrate, Ketone Bodies)
- L-Isoleucine -> Isoleucine
- L-Isoleucine => 2-Oxo-3-methylvalerate + alloisoleucine + BCAA aminotransferase deficency (catalysed by (BCAT1, Aminotransferase, BCAT2); Rhea 24802)
- 2-Oxo-3-methylvalerate -> (2-Oxo-3-methylvalerate, 2-Hydroxy-3-methylvalerate)
- 2-Oxo-3-methylvalerate => 2-Methylbutyryl-CoA (catalysed by BCKDH (E2 (aka DBT), E3 (aka DLD), E1 (alpha) (BCKDHA) {TPP}, E1 (beta) (BCKDHB) {TPP}); linked disease: Maple syrup urine disease; Maple syrup urine disease 1a; Maple syrup urine disease 1b; Maple syrup urine disease II; No Rhea ID found)
- 2-Methylbutyryl-CoA -> (2-Methylbutyrylcarnitine, 2-Methylbutyrylglycine, 2-Ethylhydracrylic acid)
- 2-Methylbutyryl-CoA => Tiglyl-CoA (catalysed by ACADSB; linked disease: 2-Methylbutyryl- glycinuria; Rhea 31120)
- Tiglyl-CoA -> Tiglylglycine
- Tiglyl-CoA => 2-Methyl-3-hydroxy-butyryl-CoA (catalysed by Hydratase; Rhea 31121)
- 2-Methyl-3-hydroxy-butyryl-CoA -> (Tiglylglycine, 2-Methyl-3-hydroxybutyrate, Tiglylcarnitine, 2-Methyl-3-hydroxybutyryl-carnitine)
- 2-Methyl-3-hydroxy-butyryl-CoA => 2-Methylaceto-acetyl-CoA (catalysed by MHBD (HSD17B10); linked disease: 2-Methyl-3-hydroxy- butyryl-CoA dehydrogenase deficiency; Rhea 13282)
- 2-Methylaceto-acetyl-CoA -> (Tiglylgycine, 2-Methylacetoacetic acid, 2-Methyl-3-hydroxybutyrate, Tiglycarnitine, 2-Methyl-3-hydroxy-butyrylcarnitine)
- 2-Methylaceto-acetyl-CoA => Acetyl-CoA + Propionyl-CoA (catalysed by Beta-ketothiolase (ACAT1); linked disease: Alpha-methyl- acetoacetic aciduria; Rhea 30721)
- L-Valine -> Valine
- L-Valine => 2-Oxo-isovalerate + BCAA aminotransferase deficency (catalysed by (BCAT1, Aminotransferase, BCAT2); Rhea 22913)
- 2-Oxo-isovalerate -> (2-Oxoisovalerate, 2-Hydroxyisovalerate)
- 2-Oxo-isovalerate => Isobutyryl-CoA (catalysed by BCKDH (E2 (aka DBT), E3 (aka DLD), E1 (alpha) (BCKDHA) {TPP}, E1 (beta) (BCKDHB) {TPP}); linked disease: Maple syrup urine disease; Maple syrup urine disease 1a; Maple syrup urine disease 1b; Maple syrup urine disease II; Rhea 13458)
- Isobutyryl-CoA -> (Isobutyrylcarnitine, Isobutyrylglycine)
- Isobutyryl-CoA => Methacrylyl-CoA + Isobutyryl-CoA dehydrogensae deficency (catalysed by IBD (ACAD8); Rhea 31096)
- Methacrylyl-CoA => 3-Hydroxyiso-butyryl-CoA (catalysed by SCEH (ECHS1); Rhea 31176)
- 3-Hydroxyiso-butyryl-CoA -> Methacrylic acid conjugates: (S-2-carboxypropylcysteine, S-2-carboxypropylcysteamine)
- 3-Hydroxyiso-butyryl-CoA -> (3-Hydroxyisobutyrylcarnitine, 2-Hydroxyisovalerate)
- 3-Hydroxyiso-butyryl-CoA => 3-Hydroxyisobutyrate + 3-Hydroxyisobutyryl-CoA decylase deficency (catalysed by HIBCH; Rhea 31252)
- 3-Hydroxyisobutyrate -> (3-Hydroxyisobutyrate, 2-Hydroxyisovalerate, 3-Hydroxyisobutyrylcarnitine)
- 3-Hydroxyisobutyrate => Methylmalonate semialdehyde (catalysed by HIBADH; linked disease: 3-Hydroxyisobutyrate dehydrogenase deficiency; Rhea 31276)
- Methylmalonate semialdehyde -> (3-Aminoisobutyric acid, 3-Hydroxyisobutyrate, 3-Hydroxypropionic acid, Ethylmalonic acid, Beta-alanine)
- Methylmalonate semialdehyde => Propionyl-CoA (catalysed by MMSDH (ALDH6A1); linked disease: Methylmalonate semialdehyde dehydrogenase deficiency; Rhea 31048)
- Propionyl-CoA -> (3-Hydroxypropionate, Propionylglycine, Tiglylglycine, Propionylcarnitine, R,S-Methylcitrate)
- Propionyl-CoA => Methylmalonyl-CoA (catalysed by PCCB:PCCA complex; linked disease: Propionic acidemia; Rhea 23721; Reaction confirmed by UniProt linked to Rhea)
- Methylmalonyl-CoA -> (Methylmalonate, R,S-Methylcitrate, 3-Hydroxypropionate, Propionylcarnitine, Methylmalonylcarnitine)
- Methylmalonyl-CoA => Succinyl-CoA (catalysed by Mutase (MMUT); linked disease: Methylmalonic acidemia; Rhea 22889)
- (Methylmalonate, Malonate) -> (Malonic acid, Methylmalonic acid, Malonylcarnitine) (dashed line)
- Methylmalonate => Methylmalonyl-CoA + Combined MMA and MA (catalysed by ACSF3; Rhea 17347)
- Malonate => Malonyl-CoA + Combined MMA and MA (catalysed by ACSF3; Rhea 32140)
- Malonyl-CoA => Acetyl-CoA (catalysed by Malonyl-CoA decarboxylase (MLYCD); linked disease: Malonic aciduria)
- Malonyl-CoA -> (Malonic acid, Ethylmalonic acid, Methylmalonic acid, Malonylcarnitine)
- Ketone Bodies -> [Ketone body synthesis]
- Ketone Bodies -> [Ketolysis]

Genes and proteins (24): PCCB, BCKDHA, BCAT1, DBT, AUH, MCCC1, IVD, MLYCD, ACSF3, HSD17B10, HMGCLL1, ACADSB, ACAT1, DLD, HIBCH, ECHS1, ACAD8, PCCA, ALDH6A1, HIBADH, MMUT, BCKDHB, MCCC2, BCAT2

Metabolites: Methylmalonate, alloisoleucine, Biotin, 3-Methylcrotonyl-CoA, 3-Hydroxybutyrate, 2-Oxoisovalerate, Isobutyrylcarnitine, 3-Hydroxy-3-methylglutaryl-CoA, Isoleucine, 3-Hydroxyisobutyrate, Malonic acid, L-Valine, Isobutyrylglycine, 2-Hydroxyisovalerate, S-2-carboxypropylcysteine, Malonate, Methylmalonyl-CoA, 3-Hydroxyisobutyrylcarnitine, Acetoacetate, 2-Methylaceto-acetyl-CoA, 2-Methyl-3-hydroxy-butyryl-CoA, Valine, Tiglyl-CoA, L-Isoleucine, 2-Methylbutyryl-CoA, 2-Oxo-3-methylvalerate, L-Leucine, Acetyl-CoA, 2-Oxoisocaproate, S-2-carboxypropylcysteamine, Malonyl-CoA, Isovaleryl-CoA, Methacrylyl-CoA, Isobutyryl-CoA, 2-Oxo-isovalerate, Succinyl-CoA, Propionyl-CoA, Methylmalonate semialdehyde, 3-Hydroxyiso-butyryl-CoA, 2-Hydroxyisocaproate, 3-Hydroxyisovalerate, Leucine, Isovalerylglycine, Isovaleryglucuronide, Isovaleric acid, 4-Hydroxyisovaleric acid, Isovalerylcarnitine, 3-Methylcrotonylglycine, C5-Hydroxyacylcarnitine, 3-Methylglutaconate, 3-Methylglutarylcarnitine, 3-Methylglutarate, 3-Hydroxy-3-methylglutarate, 3-Hydroxyhexanoyl-carnitine, Ketone Bodies, Ethylmalonic acid, Methylmalonic acid, Malonylcarnitine, 2-Methylbutyrylcarnitine, 2-Hydroxy-3-methylvalerate, 2-Methylbutyrylglycine, 2-Ethylhydracrylic acid, Tiglylglycine, Tiglylgycine, 2-Methylacetoacetic acid, 2-Methyl-3-hydroxybutyrate, Tiglylcarnitine, Tiglycarnitine, 2-Methyl-3-hydroxybutyryl-carnitine, 2-Methyl-3-hydroxy-butyrylcarnitine, 3-Aminoisobutyric acid, 3-Hydroxypropionic acid, Beta-alanine, 3-Hydroxypropionate, Propionylglycine, Propionylcarnitine, R,S-Methylcitrate, Methylmalonylcarnitine, 3-Methyl-glutaconyl-CoA

Linked pathways: Ketolysis; Ketone body synthesis
Notes on components:
- alloisoleucine: Connection of this metabolite to pathway is unclear, figure in book links this to the protein?)
- alloisoleucine: Assumed to be the L-form, according to [https://en.wikipedia.org/wiki/Isoleucine] Table with isomers, where the synonym of L-alloisoleucine is alloisoleucine.
- E1 (alpha) (BCKDHA) {TPP}: E1 uses thiamine pyrophosphate (TPP) as a catalytic cofactor.
- Biotin: "alpha subunit is covalently bound to biotin, which is essential for the ATP-dependent carboxylation". Source: [https://en.wikipedia.org/wiki/Methylcrotonyl-CoA_carboxylase#Protein]
- Hydratase (AUH): AKA Methylglutaconyl-CoA hydratase
- MCC alpha (MCCC1): "alpha subunit is covalently bound to biotin, which is essential for the ATP-dependent carboxylation". Source: [https://en.wikipedia.org/wiki/Methylcrotonyl-CoA_carboxylase#Protein]
- 2-Hydroxyisovalerate: aka 2-hydroxy-3-methylbutyrate
- S-2-carboxypropylcysteine: AKA S-2-carboxypropyl-cysteine; annotated based on closest match in PubChem compound (carboxypropyl-cysteine, which doesn't specifiy the location and orientation of the carboxypropyl group).
- 3-Hydroxyisobutyrylcarnitine: aka 3-Hydroxyisobutyryl-carnitine
- 2-Methylaceto-acetyl-CoA: AKA 2-methyl-3-oxobutanoyl-CoA
- Tiglyl-CoA: AKA 2-methylcrotonoyl-CoA
- 2-Methylbutyryl-CoA: AKA 2-methylbutanoyl-CoA
- 2-Oxo-3-methylvalerate: AKA 3-methyl-2-oxovalerate, a Branched-chain-keto acid (BCKA)
- ACADSB: MBD is abbreviation for disorder, not for the protein/gene
- Malonyl-CoA: Potentially interesting Rhea ID: https://www.rhea-db.org/rhea/18817 , for reaction with malonate and Acetyl-CoA, however no directionality known.
- Beta-ketothiolase (ACAT1): AKA ACAT1, confirmed with disorder Table from book and link to UniProt from Rhea
- SCEH (ECHS1): aka ECHS1, protein confirmed by Rhea and UniProt
- Methacrylyl-CoA: AKA (2E)-2-methylpropenoyl-CoA (Rhea match)
- Propionyl-CoA: AKA propanoyl-CoA in Rhea
- 3-Hydroxyisobutyrate: AKA (S)-3-hydroxy-2-methylpropanoate in Rhea
- Mutase (MMUT): AKA MMUT, confired by Rhea linking to UniProt and Table in book on disorders.
- C5-Hydroxyacylcarnitine: AKA C5-OH Acylcarnitine ; no ID found in Pubchem, ChEBI, HMDB. Metabolite is considered a biomarker for several IMDs, see https://dshs.texas.gov/newborn/pdf/ACT-ElevatedC5-OH.pdf for details
- 2-Hydroxy-3-methylvalerate: aka 2-hydroxy-3-methylpentanoic acid
- 2-Methylbutyrylglycine: AKA N-(2-methylbutanoyl)glycine
- 2-Methyl-3-hydroxybutyryl-carnitine: aka 2-Methyl-3-hydroxybutyrylcarnitine, 2-Methyl-3-hydroxy-butyrylcarnitine, 2-Methyl-3-hydroxy-butyryl-carnitine, 2-Methyl-3-hydroxybutyryl-carnitine, 2-Methyl-3-hydroxybutyryl carnitine
- 2-Methyl-3-hydroxy-butyrylcarnitine: aka 2-Methyl-3-hydroxybutyrylcarnitine, 2-Methyl-3-hydroxy-butyrylcarnitine, 2-Methyl-3-hydroxy-butyryl-carnitine, 2-Methyl-3-hydroxybutyryl-carnitine, 2-Methyl-3-hydroxybutyryl carnitine
- R,S-Methylcitrate: aka (2R,3S)-2-methylcitrate(3−)
- E1 (beta) (BCKDHB) {TPP}: E1 uses thiamine pyrophosphate (TPP) as a catalytic cofactor.
Literature for components:
- Hydratase (AUH): PMID 12467702
- MCC alpha (MCCC1): PMID 17360195
- MCC alpha (MCCC2): PMID 17360195
References:
- Chu CH et al. (2007) Expression, purification, characterization of human 3-methylcrotonyl-CoA carboxylase (MCCC). Protein Expr Purif. PMID 17360195
- Blau N et al. (2014) Physician's Guidee to the Diagnosis, Treatment, and Follow-Up of Inherited Metabolic Diseases Springer ISBN 3642403360. ISBN 3642403360
- Agnihotri G et al. (2003) Enoyl-CoA hydratase. reaction, mechanism, and inhibition. Bioorg Med Chem. PMID 12467702